KANK1: innate immunity interactions
Curated in InnateDB. Organism: Homo sapiens.

CTNNB1 physically interacts with KANK1 (physical interaction). coimmunoprecipitation, renal cell carcinoma cell, PMID 16968744
KANK1 physically interacts with Ctnnb1 (physical interaction). anti tag coimmunoprecipitation, kidney cell line, PMID 16968744